tetrahydromethanopterin S-methyltransferase subunit E
KEGG ortholog K00581
Symbol: mtrE
EC: 7.2.1.4

## Reactions catalysed
5-Methyl-5,6,7,8-tetrahydromethanopterin + Coenzyme M + 2 Sodium cation(side 1) <=> 5,6,7,8-Tetrahydromethanopterin + 2-(Methylthio)ethanesulfonate + 2 Sodium cation(side 2) (R04347)
5-Methyl-H4SPT + Coenzyme M + 2 Sodium cation(side 1) <=> Tetrahydrosarcinapterin + 2-(Methylthio)ethanesulfonate + 2 Sodium cation(side 2) (R12291)

## Pathways
Methane metabolism (map00680)
Metabolic pathways (map01100)
Microbial metabolism in diverse environments (map01120)
Carbon metabolism (map01200)

## Modules
Methanogenesis, acetate => methane (M00357)
Methanogenesis, CO2 => methane (M00567)

## Functional classification
Enzymes > 7. Translocases > 7.2  Catalysing the translocation of inorganic cations > 7.2.1  Linked to oxidoreductase reactions > 7.2.1.4  tetrahydromethanopterin S-methyltransferase

## Cross-references
COG: COG4059
GO: 0030269

## References
Hippler B and Thauer RK. The energy conserving methyltetrahydromethanopterin:coenzyme M methyltransferase complex from methanogenic archaea: function of the subunit MtrH. FEBS Lett 449:165-8 (1999) doi:10.1016/s0014-5793(99)00429-9
Welander PV and Metcalf WW. Loss of the mtr operon in Methanosarcina blocks growth on methanol, but not methanogenesis, and reveals an unknown methanogenic pathway. Proc Natl Acad Sci U S A 102:10664-9 (2005) doi:10.1073/pnas.0502623102
